MNXR172596: reaction in the MetaNetX namespace

Reaction: (S)-Oxamniquine sulfate + adenosine 3',5'-bisphosphate = 3'-phosphoadenylyl sulfate + (S)-oxamniquine
Not balanced or not checked.
Compounds:
- (S)-Oxamniquine sulfate (MNXM1100038; sabiorkM:30640)
- adenosine 3',5'-bisphosphate (MNXM1103458; chebi:58343), C10H11N5O10P2, charge -4, SMILES NC1=NC=NC2=C1N=CN2[C@@H]1O[C@H](COP(=O)([O-])[O-])[C@@H](OP(=O)([O-])[O-])[C@H]1O
- 3'-phosphoadenylyl sulfate (MNXM1104555; chebi:58339), C10H11N5O13P2S, charge -4, SMILES NC1=NC=NC2=C1N=CN2[C@@H]1O[C@H](COP(=O)([O-])OS(=O)(=O)[O-])[C@@H](OP(=O)([O-])[O-])[C@H]1O
- (S)-oxamniquine (MNXM149795; chebi:78418), C14H21N3O3, charge 0, SMILES CC(C)NC[C@@H]1CCC2=C(C=C([N+](=O)[O-])C(CO)=C2)N1

The same reaction in each source database:
- SABIO-RK 14770: 3'-Phosphoadenylyl sulfate + (S)-Oxamniquine = Adenosine 3',5'-bisphosphate + (S)-Oxamniquine sulfate
